Verapamil
Periplaneta americana, Comparative Toxicogenomics Database, MeSH D014700

Effects on cell and tissue processes:
- Verapamil results in decreased regulation of calcium ion transmembrane transport via high voltage-gated calcium channel, in Neurons, Cells, Cultured (PMID 27263806)
